Candidate Homo sapiens genes, from OCR of the figure and alias matching: CD4, APC, SAG, PLG, PAM, GAPDH

Caption: The interplay between host and bacterial factors leads to tissue destruction, vascular leakage, and hyperinflammation in invasive GAS disease. Plasminogen is recruited to the GAS cell surface directly (PAM/Prp, SEN, and GAPDH) or indirectly (fibrinogen receptors). Activation of plasminogen is mediated by bacterial (Ska) or host (uPA/tPA) plasminogen activators. Subsequent plasmin activity contributes to fibrin degradation, tissue destruction, and vascular leakage. Complexes of soluble M protein and fibrinogen cross-link to β2-integrins on the neutrophil surface, triggering the release of proinflammatory mediators. Soluble M protein fragments also mediate the activation of the extrinsic pathway of coagulation by triggering tissue factor synthesis and platelet aggregation. Contact activation at the GAS cell surface (M protein, fibrinogen, and kininogen) leads to the formation of a fibrin network and bradykinin generation, contributing to vascular leakage. The secreted toxins SLO and SLS trigger apoptosis of host cells, leading to tissue destruction. SLO also mediates neutrophil platelet aggregation. Secreted superantigens (Sags, Spes, and SmeZ) bind to the beta-chain of antigen-presenting cells (APC) and CD4+ T cells, triggering the release of proinflammatory mediators and overstimulation of the immune response.
Paper: Disease Manifestations and Pathogenic Mechanisms of Group A Streptococcus . Mark J. Walker, et al. Clin Microbiol Rev. 2014 Apr;27(2):264-301. PMC3993104, F2
Pathway figure: Interplay between host and bacterial factors leads to tissue destruction, vascular leakage, and hyperinflammation in invasive GAS disease
